# Smpd3, sphingomyelin phosphodiesterase 3, neutral (Mus musculus)

Lipid-related gene in the LIPID MAPS Proteome Database (LMP001883). Gene ID 58994. UniProt Q9JJY3.

Synonyms: 4631433G07Rik; AI427456; AW537966; fro; nSMase2
Alternate names: sphingomyelin phosphodiesterase 3; nSMase-2; neutral sphingomyelinase 2; neutral sphingomyelinase II
Map Location: 8 8 D2
EC Number: 3.1.4.12
Catalytic Activity: Sphingomyelin + H(2)O = N-acylsphingosine + phosphocholine. {ECO:0000269 PubMed:12566438}.
Cofactor: Name=Mg(2+); Xref=ChEBI:CHEBI:18420; Evidence={ECO:0000269 PubMed:12566438};
Disruption Phenotype: Defects in smpd3 are the cause of fragilitas ossium (fro) mutation characterized by severe osteogenesis and dentinogenesis imperfecta with no detectable collagen defect. Mice lacking Smpd2 and Smpd3 are completely devoid of neutral SMase activity but do not developed sphingomyelin storage abnormalities. Mice lacking Smpd3 develop a form of dwarfism and delayed puberty as part of a hypothalamus-induced combined pituitary hormone deficiency (CPHD). Growth retardation is probably due to delayed ossification of long bones. {ECO:0000269 PubMed:15764706}.
Enzyme Regulation: Inhibited by nSMase inhibitor GW4869. {ECO:0000269 PubMed:12566438}.
Function: Catalyzes the hydrolysis of sphingomyelin to form ceramide and phosphocholine. Ceramide mediates numerous cellular functions, such as apoptosis and growth arrest, and is capable of regulating these 2 cellular events independently. Also hydrolyzes sphingosylphosphocholine. Regulates the cell cycle by acting as a growth suppressor in confluent cells. Acts as a regulator of postnatal development and participates in bone and dentin mineralization. Overexpression enhances cell death, suggesting that it may be involved in apoptosis control. {ECO:0000269 PubMed:15051724, ECO:0000269 PubMed:15764706, ECO:0000269 PubMed:15929065, ECO:0000269 PubMed:16025116}.
Pathway: Lipid metabolism; sphingolipid metabolism.
Ptm: Palmitoylated, palmitoylation-deficient proteins are targeted for lysosomal degradation. {ECO:0000269 PubMed:17272284}.
Similarity: Belongs to the neutral sphingomyelinase family. {ECO:0000305}.
Subcellular Location: Golgi apparatus membrane; Lipid-anchor. Cell membrane {ECO:0000250}; Lipid-anchor {ECO:0000250}. Note=May localize to detergent-resistant subdomains of Golgi membranes of hypothalamic neurosecretory neurons.
Tissue Specificity: Predominantly expressed in brain (at protein level). {ECO:0000269 PubMed:10823942}.
KEGG pathways: Metabolic pathways; Sphingolipid metabolism
BioCyc pathways: sphingomyelin metabolism
Reactome pathways: Glycosphingolipid metabolism
GO function: metal ion binding (IEA); sphingomyelin phosphodiesterase activity (IDA)
GO process: cell cycle (IEA); hematopoietic progenitor cell differentiation (IMP); peptide hormone secretion (IMP); signal transduction (TAS); sphingomyelin metabolic process (IDA)
GO component: Golgi apparatus (IDA); Golgi cis cisterna (IDA); plasma membrane (IEA)
Domains: Endonuclease/exonuclease/phosphatase